Reactions and enzymes of one metabolic pathway
- (S)-scoulerine 9-O-methyltransferase (EC 2.1.1.117): S-adenosyl-L-methionine + (S)-scoulerine = S-adenosyl-L-homocysteine + (S)-tetrahydrocolumbamine
   note: natural substrates
   ids: KEGG R03835; MetaCyc 2.1.1.117-RXN; SABIO-RK 3591; BRENDA BR1438
- tetrahydroberberine oxidase (EC 1.3.3.8): (S)-tetrahydroberberine + 2 O2 + H+ = berberine + 2 H2O2
   note: multi-step reaction; natural substrates, multi-step reaction
   ids: KEGG R02880; MetaCyc TETRAHYDROBERBERINE-OXIDASE-RXN; BRENDA BR36844
- reticuline oxidase (EC 1.21.3.3): (S)-reticuline + O2 = (S)-scoulerine + H2O2
   note: natural substrates
   ids: KEGG R03831; MetaCyc RETICULINE-OXIDASE-RXN; BRENDA BR36965
- (S)-canadine synthase (EC 1.14.19.68): (S)-tetrahydrocolumbamine + dioxygen + reduced [NADPH-hemoprotein reductase] = (S)-canadine + H2O + oxidized [NADPH-hemoprotein reductase]
   note: natural substrates, generic, protein
   ids: MetaCyc 1.1.3.36-RXN
Gene names in square brackets are Swiss-Prot proteins with that EC number.

Pathway: berberine biosynthesis (MetaCyc pathway; reactions matched in BKMS-react)